Caption: Diagram showing the changes in the cytoskeletal pathway that occurred in the recovered patients only (Birks et al, 2005, adapted from Towbin and Bowles).
Paper: Clinical, Molecular and Genetic Changes in Response to a Left Ventricular Assist Device. Jennifer L. Hall, et al. J Am Coll Cardiol. ;57(6):641-652. PMC3381801, F8
Pathway figure: Diagram showing the changes in the cytoskeletal pathway that occurred in the recovered patients only (Birks et al, 2005, adapted from Towbin and Bowles)
